Reaction: H(+) (MNXM1) [side 1] + ADP (MNXM40333) [side 1] + Escherichia coli serotype O:9a O antigen (MNXM728923) [side 2] + phosphate (MNXM9) [side 1] = ATP (MNXM3) [side 1] + Escherichia coli serotype O:9a O antigen (MNXM728923) [side 1] + H2O (WATER) [side 1]
Mass and charge balanced. Transport between compartments.
Compounds:
- H(+) (MNXM1; mnx:PROTON), H, charge 1, SMILES [H+]
- ADP (MNXM40333; chebi:456216), C10H12N5O10P2, charge -3, SMILES NC1=NC=NC2=C1N=CN2[C@@H]1O[C@H](COP(=O)([O-])OP(=O)([O-])[O-])[C@@H](O)[C@H]1O
- Escherichia coli serotype O:9a O antigen (MNXM728923; metacycM:CPD-15546), C166H275NO101P3*, charge -3, SMILES COP(=O)([O-])O[C@@H]1[C@H](O)[C@@H](O[C@@H]2[C@@H](O[*]O[C@@H]3[C@@H](O[C@@H]4[C@H](O)[C@@H](O[C@@H]5[C@H](O)[C@@H](O[C@@H]6[C@@H](O[C@@H]7[C@@H](O[C@@H]8[C@H](O)[C@@H](O[C@@H]9[C@H](O)[C@@H](O[C@@H]%10[C@@H](O[C@@H]%11[C@@H](O[C@@H]%12[C@H](O)[C@@H](O[C@@H]%13[C@H](O)[C@@H](O[C@@H]%14[C@@H](O[C@@H]%15[C@@H](O[C@@H]%16[C@H](O)[C@@H](O[C@@H]%17[C@H](O)[C@@H](O[C@H]%18[C@H](O)[C@@H](CO)O[C@H](OP(=O)([O-])OP(=O)([O-])OC/C=C(/C)CC/C=C(/C)CC/C=C(/C)CC/C=C(/C)CC/C=C(/C)CC/C=C(/C)CC/C=C(/C)CC/C=C(/C)CC/C=C(\C)CC/C=C(\C)CCC=C(C)C)[C@@H]%18NC(C)=O)O[C@H](CO)[C@H]%17O)O[C@H](CO)[C@H]%16O)O[C@H](CO)[C@@H](O)[C@@H]%15O)O[C@H](CO)[C@@H](O)[C@@H]%14O)O[C@H](CO)[C@H]%13O)O[C@H](CO)[C@H]%12O)O[C@H](CO)[C@@H](O)[C@@H]%11O)O[C@H](CO)[C@@H](O)[C@@H]%10O)O[C@H](CO)[C@H]9O)O[C@H](CO)[C@H]8O)O[C@H](CO)[C@@H](O)[C@@H]7O)O[C@H](CO)[C@@H](O)[C@@H]6O)O[C@H](CO)[C@H]5O)O[C@H](CO)[C@H]4O)O[C@H](CO)[C@@H](O)[C@@H]3O)O[C@H](CO)[C@@H](O)[C@@H]2O)O[C@H](CO)[C@H]1O
- phosphate (MNXM9; chebi:43474), HO4P, charge -2, SMILES [H]OP(=O)([O-])[O-]
- ATP (MNXM3; chebi:30616), C10H12N5O13P3, charge -4, SMILES NC1=NC=NC2=C1N=CN2[C@@H]1O[C@H](COP(=O)([O-])OP(=O)([O-])OP(=O)([O-])[O-])[C@@H](O)[C@H]1O
- H2O (WATER; mnx:WATER), H2O, charge 0, SMILES [H]O[H]

The same reaction in each source database:
- MetaCyc: ATP [inside] + Escherichia coli serotype O:9a O antigen [inside] + H2O [inside] => ADP [inside] + phosphate [inside] + Escherichia coli serotype O:9a O antigen [outside] + H+ [inside]

Names: ABC-type homopolymeric O-antigen exporter
EC numbers: 7.5.2.14 (ABC-type homopolymeric O-antigen exporter)
Source identifiers: MetaCyc RXN-22100
MetaNetX MNXR193659
